PPP4C (protein phosphatase 4, catalytic subunit)
Signalling relations curated in SPIKE. Organism: Homo sapiens.

- Member of: PP4 (complex); PP4-(II) (complex); PP4-(III) (complex)
- Interacts with: CDC45 (Y2H) [PMID 17145710, 17353931]; PPP2CB (Y2H) [PMID 17145710, 17353931]; PPP4R1 (Y2H) [PMID 17145710, 17353931]; PPP4R2 (Y2H) [PMID 17145710, 17353931]; DSP (Y2H) [PMID 17145710]; MYO1D (Y2H) [PMID 17145710, 17353931]; DYNC1H1 (Y2H) [PMID 17145710, 17353931]; PPP4R3A (IP) [PMID 17353931]; CCDC6 (Y2H) [PMID 17145710, 17353931]; IKBKE (Y2H) [PMID 17145710, 17353931]; PPP2R1A (Y2H) [PMID 17145710, 17353931]; GRB10 [PMID 14681455]; PPP6C (Y2H) [PMID 17145710]; PPP4R4 [PMID 14681455]; IGFBP1 (Y2H) [PMID 9647778]; RELA (IP) [PMID 16189514]; CALML5 (Y2H) [PMID 17145710, 17353931]; BAG6 (Y2H) [PMID 17145710, 17353931]; RPAP1 (Y2H) [PMID 17145710, 17353931]; TIPRL (Y2H) [PMID 17145710, 17353931]; PPP4R3B (IP) [PMID 17353931]